# PDZ domain-containing protein 8
KEGG ortholog K24060
Symbol: PDZD8

[Diseases]
Intellectual developmental disorder with autism and speech delay (H02371)

[Functional classification]
KEGG Orthology (KO) > Brite Hierarchies > Protein families: signaling and cellular processes > Domain-containing proteins not elsewhere classified
Domain-containing proteins not elsewhere classified > PDZ domain-containing proteins > Other PDZ domain-containing proteins

[Genes in model organisms]
Homo sapiens (human): PDZD8
Mus musculus (house mouse): Pdzd8
Drosophila melanogaster (fruit fly): Pdzd8
Caenorhabditis elegans (nematode): pdzd-8
Rattus norvegicus (rat): Pdzd8
Danio rerio (zebrafish): pdzd8

[Cross-references]
TC: 1.R.1.1.1

[References]
Henning MS et al. PDZD8 is a novel Gag-interacting factor that promotes retroviral infection. J Virol 84:8990-5 (2010) PMID:20573829
